Category: Vitamin D
Organism: Homo sapiens
Source: UniProt keyword, keyword

Members (5):
- CALB1, GC, IRX5, KL, S100G